Cytochrome c oxidase subunit 1 (gene COX1, UniProt Q45LE8, BMDBP00037)

Organism: Bos taurus
Type: enzyme
General function: Energy production and conversion
Specific function: Cytochrome c oxidase is the component of the respiratory chain that catalyzes the reduction of oxygen to water. Subunits 1-3 form the functional core of the enzyme complex. CO I is the catalytic subunit of the enzyme. Electrons originating in cytochrome c are transferred via the copper A center of subunit 2 and heme A of subunit 1 to the bimetallic center formed by heme A3 and copper B.

Associated metabolites
Copper; Heme

Pathways
Energy metabolism; Oxidative phosphorylation